PGAM5
Organism: Homo sapiens
Identifier: Q96HS1
Protein name: Serine/threonine-protein phosphatase PGAM5, mitochondrial

Regulation collected from pathway and interaction resources:
KEAP1 (Kelch-like ECH-associated protein 1) inhibits PGAM5 [HINT, SIGNOR; PMID 19615732, 34591642, 17046835]
CUL3+RBX1+SKP1 complex inhibits PGAM5 [SIGNOR; PMID 17046835]
Signalling regulators without a cited paper, each inhibits PGAM5: BCL2L1 [KEGG]
Signalling regulators without a cited paper, each activates PGAM5: MLKL [KEGG]
TAL1 (T-cell acute lymphocytic leukemia protein 1) induces transcription of PGAM5 [HTRI, HTRIdb, DoRothEA confidence D; PMID 20028976]
Binding partners, no direction known: SETDB1 [HPRD, SPIKE; PMID 16169070, 17145710]; ZBTB16 [HPRD, SPIKE; PMID 16169070]

Intercellular roles and location: intracellular, transmembrane